Organism: Synechococcus sp. (strain CC9605)

Sub-pathway: D-ribose 5-phosphate from D-ribulose 5-phosphate (non-oxidative stage)
Step 1 of 1: Ribose-5-phosphate isomerase A, gene rpiA (Syncc9605_2071), UniProt Q3AHX1, EC 5.3.1.6
  aldehydo-D-ribose 5-phosphate = D-ribulose 5-phosphate [RHEA:14657]
  Evidence for the pathway: by sequence model

Pathway: pentose phosphate pathway (carbohydrate degradation) in Synechococcus sp. (strain CC9605).
